SynGO synapse annotation of Rps3
GO-CAM causal activity model. Organism: Mus musculus.
Rationale: 14/5/2018 Pim rule: NAS_CPLX_1 rationale: Polyribosomes are present in dendritic spines (PMID:12165474, electron microscopy). RS3 is a generally accepted constituent of the ribosome. No functions of RS3 are known independent from the ribosomal complex. Inference to term 'ribosome (GO:0005840)' part_of 'postsynapse (GO:0098794)' is trivial. C_ref CC: PMID:12165474 (dendritic spine head) P_inf CC: SynGO ID #615 P_inf CC additional: - Bayes et al.(2012), PMID:23071613, TableS1, prep:psd - Takamori et al.(2006), PMID:17110340, TableS1, prep:sv - Collins et al.(2006), PMID:16635246, consensus, prep:psd - Distler et al.(2014), PMID:25211037, Table S1, prep:synapse - Fernandez et al.(2009), PMID:19455133, TableS1, prep:psd Complex membership: RS3 protein is a fixed member of the 40S ribosomal subunit complex. - Shown in crystal structure (PMID:28138070, see Fig.1, name: us3) - GO annotations to 'structural constituent of ribosome' (ISO and IEA). Experimental description: Here we present a large-scale proteomic analysis of the postsynaptic proteome (PSP) of mouse brain. p.17
Gene products: Rps3

Annotated activities:
1. activity of Rps3 [PMID 16635246]
   occurs in: ribosome (part of postsynapse) [PMID 16635246]